Pathway figure: Regulation of intracellular signaling by antiepileptics and modulators of glutamate, acetylcholine, and melatonin systems
Paper: Review of Pharmacological Treatment in Mood Disorders and Future Directions for Drug Development. Xiaohua Li, et al. Neuropsychopharmacology. 2012 Jan;37(1):77-101. PMC3238080, F2
Possible Homo sapiens genes, matched automatically to the figure's text: NACA, EEF2, BDNF

Caption: Regulation of intracellular signaling by antiepileptics and modulators of glutamate, acetylcholine, and melatonin systems. The antiepileptic drugs are either sodium channel blockers or have a direct effect on AMPA receptors. Ketamine is an antagonist of NMDA receptors. Activation of inotropic glutamate receptors increases intracellular sodium and calcium to regulate downstream protein kinases such as CaMK, Akt, and Erk. Blocking NMDA receptors by ketamine can induce the activation of Akt, which activates the mTOR pathway and inhibits GSK3. Ketamine also increases BDNF synthesis induced by elongation factor-2. Nicotine activates and mecamylamine blocks nicotinic acetylcholine receptors; scopolamine is an antagonist of muscarinic receptors; and agomelatine activates melatonin receptors. Metabolic glutamate, muscarinic acetylcholine, and melatonin receptors regulate G-protein-coupled signaling pathways such as PKA, PKC, and CaMK. AMPA, 2-amino-3-(5-methyl-3-oxo-1,2- oxazol-4-yl) propanoic acid receptor; BDNF, brain-derived neurotrophic factor; CaMK, calcium/calmodulin-dependent protein kinase; eEF2, elongation factor-2; mAch, muscarinic acetylcholine receptor; mGlu, metabolic glutamate receptor; MT, melatonin receptor; mTOR, mammalian target of rapamycin; nAch, nicotinic acetylcholine receptor; NaCh, sodium channel; NMDA, N-methyl--aspartic acid receptor.
